Amino sugar and nucleotide sugar metabolism in Corynebacterium striatum
Subsystem of iCstrKCNa01FB23 (BioModels MODEL2304270005), a genome-scale metabolic model of Corynebacterium striatum. It holds 23 reactions and 15 genes.

1. Glucosamine-1-phosphate N-acetyltransferase (G1PACT), EC 2.3.1.157
   Acetyl-CoA + D-Glucosamine 1-phosphate -> N-Acetyl-D-glucosamine 1-phosphate + CoA + H+  (cytosol)
   Genes: WP_086891708

2. Phosphoacetylglucosamine mutase (ACGAMPM), EC 5.4.2.3
   N-Acetyl-D-glucosamine 6-phosphate <-> N-Acetyl-D-glucosamine 1-phosphate  (cytosol)
   Genes: WP_086892051

3. UDP-N-acetylglucosamine diphosphorylase (UAGDP), EC 2.7.7.23
   N-Acetyl-D-glucosamine 1-phosphate + H+ + UTP -> Diphosphate + UDP-N-acetyl-D-glucosamine  (cytosol)
   Genes: WP_086891708

4. UDP-N-acetyl-D-glucosamine 2-epimerase (Hydrolysis) (UAG2EMA), EC 5.1.3.7
   H2O + UDP-N-acetyl-D-glucosamine -> N-Acetyl-D-mannosamine + H+ + UDP  (cytosol)
   Genes: WP_086890954

5. N-acetyl-D-mannosamine kinase (AMANK), EC 2.7.1.60
   N-Acetyl-D-mannosamine + ATP -> N-Acetyl-D-mannosamine 6-phosphate + ADP + H+  (cytosol)

6. N-acetylmannosamine 6-phosphate epimerase (AMANAPEr), EC 5.1.3.9
   N-Acetyl-D-mannosamine 6-phosphate <-> N-Acetyl-D-glucosamine 6-phosphate  (cytosol)

7. N-acetylglucosamine-6-phosphate deacetylase (AGDC), EC 3.5.1.25
   N-Acetyl-D-glucosamine 6-phosphate + H2O -> Acetate + D-Glucosamine 6-phosphate  (cytosol)
   Genes: WP_086892201

8. Phosphoglucosamine mutase (PGAMT), EC 5.4.2.10
   D-Glucosamine 1-phosphate <-> D-Glucosamine 6-phosphate  (cytosol)

9. UDP-N-acetylglucosamine 1-carboxyvinyltransferase (UAGCVT), EC 2.5.1.7
   Phosphoenolpyruvate + UDP-N-acetyl-D-glucosamine -> Phosphate + UDP-N-acetyl-3-O-(1-carboxyvinyl)-D-glucosamine  (cytosol)
   Genes: WP_086890781

10. UDP-N-acetylenolpyruvoylglucosamine reductase (UAPGR), EC 1.3.1.98
   H+ + NADPH + UDP-N-acetyl-3-O-(1-carboxyvinyl)-D-glucosamine -> NADP+ + UDP-N-acetylmuramate  (cytosol)
   Genes: WP_086892177

11. Galactose 1 phosphate uridylyltransferase (GALT), EC 2.7.7.64
   Alpha-D-Galactose 1-phosphate + H+ + UTP <-> Diphosphate + UDPgalactose  (cytosol)
   Genes: WP_086891924 or WP_086892384

12. UDPglucose 4-epimerase (UDPG4E), EC 5.1.3.2
   UDPglucose <-> UDPgalactose  (cytosol)
   Genes: WP_086891230

13. UDPglucose--hexose-1-phosphate uridylyltransferase (UGLT), EC 2.7.7.12
   Alpha-D-Galactose 1-phosphate + UDPglucose <-> D-Glucose 1-phosphate + UDPgalactose  (cytosol)
   Genes: WP_086891924

14. Alpha-D-glucose cytidylyltransferase (G1PCTYT), EC 2.7.7.33
   CTP + D-Glucose 1-phosphate + H+ <-> Diphosphate + CDP-glucose  (cytosol)

15. CDP glucose 4 6 dehydratase (CDPGLC46DH), EC 4.2.1.45
   CDP-glucose -> H2O + CDP-4-dehydro-6-deoxy-D-glucose  (cytosol)

16. UTP-glucose-1-phosphate uridylyltransferase (irreversible) (GALUi), EC 2.7.7.9
   D-Glucose 1-phosphate + H+ + UTP -> Diphosphate + UDPglucose  (cytosol)
   Genes: WP_086891747

17. UDPglucose 6-dehydrogenase (UDPGD), EC 1.1.1.22
   H2O + 2 NAD+ + UDPglucose -> 3 H+ + 2 NADH + UDP-D-glucuronate  (cytosol)
   Genes: WP_086890620

18. Glucose-1-phosphate adenylyltransferase (GLGC), EC 2.7.7.27
   ATP + D-Glucose 1-phosphate + H+ -> ADPglucose + Diphosphate  (cytosol)
   Genes: WP_086891628

19. Glutamine-fructose-6-phosphate transaminase (GF6PTA), EC 2.6.1.16
   D-Fructose 6-phosphate + L-Glutamine -> D-Glucosamine 6-phosphate + L-Glutamate  (cytosol)
   Genes: WP_086892046

20. Hexokinase (D-mannose:ATP) (HEX4), EC 2.7.1.7
   ATP + D-Mannose -> ADP + H+ + D-Mannose 6-phosphate  (cytosol)

21. Phosphomannomutase (PMANM), EC 5.4.2.8
   D-Mannose 1-phosphate <-> D-Mannose 6-phosphate  (cytosol)
   Genes: WP_086891858 or WP_086892051

22. Mannose 1 phosphate guanylyltransferase (MAN1PT), EC 2.7.7.13
   GTP + H+ + D-Mannose 1-phosphate -> GDP-D-mannose + Diphosphate  (cytosol)
   Genes: WP_086891861

23. Mannose-1-phosphate guanylyltransferase (GDP) (MAN1PT2), EC 2.7.7.22
   GDP + H+ + D-Mannose 1-phosphate -> GDP-D-mannose + Phosphate  (cytosol)
   Genes: WP_086891861